EC 2.1.1.271: cobalt-precorrin-4 methyltransferase

Class: Transferases (EC 2.-.-.-) > Transferring one-carbon groups (EC 2.1.-.-) > Methyltransferases (EC 2.1.1.-)
Reaction catalysed:
- Co-precorrin-4 + S-adenosyl-L-methionine = Co-precorrin-5A + S-adenosyl-L-homocysteine + H(+)
Rhea reactions: Co-precorrin-4 + S-adenosyl-L-methionine = Co-precorrin-5A + S-adenosyl-L-homocysteine + H(+) (RHEA:26277)
Comments:
- This enzyme, which participates in the anaerobic (early cobalt insertion) cobalamin biosynthesis pathway, catalyzes the methylation of C-11 in cobalt-precorrin-4 to form cobalt-precorrin-5A.
- See EC 2.1.1.133 for the equivalent enzyme that participates in the aerobic cobalamin biosynthesis pathway.
Pathways recorded on its proteins:
- Cofactor biosynthesis; adenosylcobalamin biosynthesis; cob(II)yrinate a,c-diamide from sirohydrochlorin (anaerobic route) (4)

Swiss-Prot proteins (4 in 4 organisms):
- Methanocaldococcus jannaschii (strain ATCC 43067 / DSM 2661 / JAL-1 / JCM 10045 / NBRC 100440) (Methanococcus jannaschii): cbiF (Q58973)
- Priestia megaterium (Bacillus megaterium): cbiF (O87696)
- Salmonella typhi: cbiF (P0A2H0)
- Salmonella typhimurium (strain LT2 / SGSC1412 / ATCC 700720): cbiF (P0A2G9)
